An enzyme

[Reaction]
  S-adenosyl-L-methionine + 3,4-dihydroxy-5-all-trans-polyprenylbenzoate = S-adenosyl-L-homocysteine + 3-methoxy-4-hydroxy-5-all-trans-polyprenylbenzoate

[Reactions in KEGG]
  S-Adenosyl-L-methionine + 3-Hexaprenyl-4,5-dihydroxybenzoate <=> S-Adenosyl-L-homocysteine + 3-Hexaprenyl-4-hydroxy-5-methoxybenzoate + H+ (R04711)
  3,4-Dihydroxy-5-polyprenylbenzoate + S-Adenosyl-L-methionine <=> 3-Methoxy-4-hydroxy-5-polyprenylbenzoate + S-Adenosyl-L-homocysteine (R08771)

[Substrates]
  S-adenosyl-L-methionine; 3,4-dihydroxy-5-all-trans-polyprenylbenzoate

[Products]
  S-adenosyl-L-homocysteine; 3-methoxy-4-hydroxy-5-all-trans-polyprenylbenzoate

[Pathways]
  Ubiquinone and other terpenoid-quinone biosynthesis (map00130)
  Metabolic pathways (map01100)
  Biosynthesis of secondary metabolites (map01110)

Name of this enzyme: polyprenyldihydroxybenzoate methyltransferase
EC 2.1.1.114
Class: Transferases > Transferring one-carbon groups > Methyltransferases
Systematic name: S-adenosyl-L-methionine:3,4-dihydroxy-5-all-trans-polyprenylbenzoate 3-O-methyltransferase
Also called: 3,4-dihydroxy-5-hexaprenylbenzoate methyltransferase; dihydroxyhexaprenylbenzoate methyltransferase; COQ3 (gene name); Coq3 O-methyltransferase; DHHB O-methyltransferase

[Comment]
  This enzyme is involved in ubiquinone biosynthesis. Ubiquinones from different organisms have a different number of prenyl units (for example, ubiquinone-6 in Saccharomyces, ubiquinone-9 in rat and ubiquinone-10 in human), and thus the natural substrate for the enzymes from different organisms has a different number of prenyl units. However, the enzyme usually shows a low degree of specificity regarding the number of prenyl units. For example, the human COQ3 enzyme can restore biosynthesis of ubiquinone-6 in coq3 deletion mutants of yeast [3]. The enzymes from yeast and rat also catalyse the methylation of 3-demethylubiquinol-6 and 3-demethylubiquinol-9, respectively [2] (this activity is classified as EC 2.1.1.64, 3-demethylubiquinol 3-O-methyltransferase).

[Orthologs]
  polyprenyldihydroxybenzoate methyltransferase / 3-demethylubiquinol 3-O-methyltransferase (COQ3, K00591): human COQ3; budding yeast COQ3; Arabidopsis COQ3

[History]
  EC 2.1.1.114 created 1999

[References]
  Clarke CF et al. Ubiquinone biosynthesis in Saccharomyces cerevisiae. Isolation and sequence of COQ3, the 3,4-dihydroxy-5-hexaprenylbenzoate methyltransferase gene. J Biol Chem 266:16636-44 (1991) PMID:1885593
  Poon WW et al. Yeast and rat Coq3 and Escherichia coli UbiG polypeptides catalyze both O-methyltransferase steps in coenzyme Q biosynthesis. J Biol Chem 274:21665-72 (1999) PMID:10419476
  Jonassen T and Clarke CF. Isolation and functional expression of human COQ3, a gene encoding a methyltransferase required for ubiquinone biosynthesis. J Biol Chem 275:12381-7 (2000) PMID:10777520
  Xing L et al. Crystallization and preliminary crystallographic studies of UbiG, an O-methyltransferase from Escherichia coli. Acta Crystallogr Sect F Struct Biol Cryst Commun 67:727-9 (2011) PMID:21636923
